Organism: Mus musculus
Source: PhosphoSitePlus kinase-substrate dataset
Notation: residue and position, then seven residues on each side, with modifiable residues in lower case

Substrates (1):
- Cfl1 (cofilin 1, non-muscle): S3 _____MAsGVAVsDG (in vivo, rat kinase)

Kinase: Tesk1 (testis specific protein kinase 1)
